KRAS: innate immunity interactions
Curated in InnateDB. Organism: Homo sapiens.

APP physically associates with KRAS (physical association). protein array, PMID 21832049